Relations of Homo sapiens MBL2 in Comparative Toxicogenomics Database, through Pathway Commons
Gene-to-gene relations here were derived automatically, often by joining two papers through a shared chemical. They need not mean that one gene acts on the other.

MBL2 has its expression controlled by PPARA [PMID 19710929].
MBL2 is affected by 1-naphthyl isothiocyanate [PMID 27344345]; 17beta-estradiol [PMID 20106945]; 2,2',4,4'-Tetrabromodiphenyl ether [PMID 31675489]; 2,3,7,8-tetrachlorodibenzodioxine [PMID 11489354, 20106945, 21632981, 22298810, 26159488, 26238291]; 2,4,6-tribromophenol [PMID 31675489]; 2,4-dibromophenyl 2,4,6-tribromophenyl ether [PMID 31675489]; 3,3',4,4',5-pentachlorobiphenyl [PMID 19692669]; 3,3',5,5'-tetrabromobisphenol A [PMID 31675489]; CGP 52608 [PMID 28238834]; Lasiocarpine [PMID 32234424]; N-Nitrosopyrrolidine [PMID 32234424]; O-methyleugenol [PMID 32234424]; Rosiglitazone [PMID 25572481]; Zinc deficiency [PMID 16979875]; aflatoxin B1 [PMID 20106945, 22100608, 27153756]; azathioprine [PMID 22623647]; benzo[a]pyrene [PMID 20106945, 21632981, 22316170, 26238291, 27901495, 32234424]; cerium trichloride [PMID 28954213]; copper(II) sulfate [PMID 19549813]; cyclosporin A [PMID 20106945, 21632981, 25562108, 27344345]; decabromodiphenyl ether [PMID 31675489]; dioxygen [PMID 35883890]; endosulfan [PMID 26159488]; leflunomide [PMID 28988120]; perfluorodecanoic acid [PMID 23567314].
MBL2 is affected by perfluorododecanoic acid [PMID 23567314]; perfluoroheptanoic acid [PMID 23567314]; perfluorohexanesulfonic acid [PMID 23567314]; perfluorohexanoic acid [PMID 23567314]; perfluorononanoic acid [PMID 25543169, 32588087]; perfluorooctane-1-sulfonic acid [PMID 23567314, 25812627]; perfluorooctanoic acid [PMID 25812627]; phorbol 13-acetate 12-myristate [PMID 16979875]; pirinixic acid [PMID 19710929]; sodium arsenite [PMID 25270620, 29301061, 29319823]; troglitazone [PMID 25572481]; urethane [PMID 28818685]; valproic acid [PMID 29154799].
MBL2 is in a complex with RORA.